Relations of Homo sapiens RNF214 in Comparative Toxicogenomics Database, through Pathway Commons
Gene-to-gene relations here were derived automatically, often by joining two papers through a shared chemical. They need not mean that one gene acts on the other.

RNF214 has its state changed by OGA.
RNF214 is affected by Aflatoxin B2 alpha [PMID 30157460]; CH-223191 [PMID 28655636]; FR900359 [PMID 37730182]; N(alpha)-methyl-L-tryptophan [PMID 31054353]; aflatoxin B1 [PMID 27153756]; all-trans-retinoic acid [PMID 33167477]; aristolochic acid A [PMID 33212167]; atrazine [PMID 22378314]; caffeine [PMID 35688186]; coumarin [PMID 35688186]; cyclosporin A [PMID 25562108]; doxorubicin [PMID 29803840]; enzyme inhibitor [PMID 23301498]; ivermectin [PMID 32959892]; ozone [PMID 35430440]; sodium arsenite [PMID 21925251]; valproic acid [PMID 25979313, 29154799].